hsa-miR-155-3p
Homo sapiens, miRTarBase

Content: experimentally tested microRNA to target interactions; genes are those of the organism named

Repressed targets with strong evidence (14):
- PDCD4 (programmed cell death 4): Luciferase reporter assay, qRT-PCR, Western blotting; PMID 32902755, 31851829
- ERBB2 (erb-b2 receptor tyrosine kinase 2): Luciferase reporter assay, qRT-PCR, Western blot; PMID 27065318
- PICALM (phosphatidylinositol binding clathrin assembly protein): Luciferase reporter assay, Western blotting, qRT-PCR; PMID 31853228
- TGFBR2 (transforming growth factor beta receptor 2): Luciferase reporter assay, qRT-PCR, Western blotting (site UGUAGGA); PMID 33500705
- IRAK3 (interleukin 1 receptor associated kinase 3): Luciferase reporter assay, Microarray, qRT-PCR, Western blot; PMID 20852130
- MYD88 (MYD88 innate immune signal transduction adaptor): PAR-CLIP, luciferasereporterassay, westernblotting, qrt-pcr; PMID 32031337
- AGTR1 (angiotensin II receptor type 1): Luciferase reporter assay, qRT-PCR, Western blotting (site CACTTCACTACCAAATGAGCATTAGCTACTT); PMID 32896760
- CREBRF (CREB3 regulatory factor): Luciferase reporter assay (site AUUACCCACUGUAGGAUUUCUC, AUUACCCACACGUGCUUUUCUC); PMID 27163161
- TP53 (tumor protein p53): ChIP-seq, Luciferase reporter assay, Western blot; PMID 27903673
- PTEN (phosphatase and tensin homolog): Luciferase reporter assay, qRT-PCR (site AGCTTGACAGACTGATGTGTATACGTAGGAATTGCTAGC G); Luciferase reporter assay, qRT-PCR; PMID 23684381, 33669508
- WEE1 (WEE1 G2 checkpoint kinase): Luciferase reporter assay, qRT-PCR; PMID 33208342
- FBXW7 (F-box and WD repeat domain containing 7): Luciferase reporter assay; PMID 27306418
- CFH (complement factor H): Luciferase reporter assay, RNA-seq, Flow cytometry; PMID 33037565
- SIRT1 (sirtuin 1): Luciferase reporter assay, qRT-PCR, Western blot (site aggaauuguuccaccagcauuag, uugaucuuuuccacaaguauuaa); Immunofluorescence, Luciferase reporter assay, Western blotting (site AGGAAUUGUUCCACCAGCAUUAG); PMID 27646435, 33748285

Tested and not found to be a functional target (1):
- IL3 (interleukin 3): qRT-PCR; PMID 28301819

Weak evidence from HITS-CLIP, PMID 19536157 (6):
- LRRC3C (leucine rich repeat containing 3C)
- CREB5 (cAMP responsive element binding protein 5)
- DPYSL3 (dihydropyrimidinase like 3)
- ATP1A1 (ATPase Na+/K+ transporting subunit alpha 1)
- LSG1 (large 60S subunit nuclear export GTPase 1)
- DCAF17 (DDB1 and CUL4 associated factor 17)

Weak evidence from HITS-CLIP, PMID 21572407 (1):
ARHGEF33

Weak evidence from HITS-CLIP, PMID 23313552 (3):
- GID4 (GID complex subunit 4 homolog)
- TPM1 (tropomyosin 1)
- WNT3 (Wnt family member 3)

Weak evidence from HITS-CLIP, PMID 23824327 (19):
- ADAMTS5 (ADAM metallopeptidase with thrombospondin type 1 motif 5)
- ARL5C (ARF like GTPase 5C)
- CDK6 (cyclin dependent kinase 6)
- CLMP (CXADR like cell adhesion molecule)
- EPB41 (erythrocyte membrane protein band 4.1)
- IRAG1 (inositol 1,4,5-triphosphate receptor associated 1)
- KIRREL1 (kirre like nephrin family adhesion molecule 1)
- LINC00598 (long independently transcribed non-coding RNA 598)
- MACC1 (MET transcriptional regulator MACC1)
- MDN1 (midasin AAA ATPase 1)
- MTFR1L (mitochondrial fission regulator 1 like)
- PHEX (phosphate regulating endopeptidase X-linked)
- QTMAN (queuosine-tRNA mannosyltransferase)
- RAB13 (RAB13, member RAS oncogene family)
- RANGAP1 (Ran GTPase activating protein 1)
- SYT6 (synaptotagmin 6)
- TCF7L2 (transcription factor 7 like 2)
- WT1 (WT1 transcription factor)
- ZNF792 (zinc finger protein 792)

Weak evidence from HITS-CLIP, PMID 24906430 (1):
- ABCF3 (ATP binding cassette subfamily F member 3)

Weak evidence from PAR-CLIP, PMID 20371350 (3):
SHC3, ARK2N, ATXN3

Weak evidence from PAR-CLIP, PMID 21572407 (3):
CNOT6L, LUC7L, ZNF460

Weak evidence from PAR-CLIP, PMID 22012620 (4):
- ATXN1L (ataxin 1 like)
- MIA3 (MIA SH3 domain ER export factor 3)
- ORMDL3 (ORMDL sphingolipid biosynthesis regulator 3)
- ZNF699 (zinc finger protein 699)

Weak evidence from PAR-CLIP, PMID 23446348 (4):
- IKBKE-AS1 (IKBKE antisense RNA 1)
- MYO6 (myosin VI)
- RESF1 (retroelement silencing factor 1)
- UBE2K (ubiquitin conjugating enzyme E2 K)

Weak evidence from PAR-CLIP, PMID 23592263 (3):
- TXNIP (thioredoxin interacting protein)
- ZDHHC6 (zDHHC palmitoyltransferase 6)
- HNRNPF (heterogeneous nuclear ribonucleoprotein F)

Weak evidence from PAR-CLIP, PMID 24398324 (1):
- DNAJA1 (DnaJ heat shock protein family (Hsp40) member A1)

Weak evidence from PAR-CLIP, PMID 26701625 (5):
- OAZ1 (ornithine decarboxylase antizyme 1)
- PLCG1 (phospholipase C gamma 1)
- SCAMP4 (secretory carrier membrane protein 4)
- SEC14L4 (SEC14 like lipid binding 4)
- TRIM24 (tripartite motif containing 24)

Weak evidence from PAR-CLIP, PMID 27292025 (5):
CXCL5, ZNF669, NFIX, LANCL3, CDHR1

Weak evidence from qRT-PCR, PMID 26589478 (1):
- IL17A (interleukin 17A)
